Estradiol
Didelphidae, Comparative Toxicogenomics Database, MeSH D004958

Estradiol results in decreased expression of protein:
- SLC22A1 (PMID 17684116)
